SynGO synapse annotation of Dnm1l
Organism: Rattus norvegicus
Type: Gene Ontology causal activity model
Rationale: Immuno-electron micrographs demonstrated that Drp1, although clearly localized in part to mitochondria was also co-localized with clathrin at clathrin-coated pits in neurons fixed just after stimulation. 17/11/2017 Pim - I have approved annotation to the 'endocytic zone' because high resolution data is presented that shows localization to clathrin coated pits at the presynaptic plasma membrane. - I have removed the 'extrinsic component of ...' element of the selected term because the mode of membrane interaction was not addressed in the presented data.. Experimental description: From the methods, "Primary rat hippocampal neurons were prepared as described previously..."
Gene products: Dnm1l

Annotated activities:
1. activity of Dnm1l [PMID 23792689]
   occurs in: presynaptic endocytic zone membrane (part of hippocampal formation) [PMID 23792689]